Curated chemical-gene interactions, Comparative Toxicogenomics Database
Organism: organism not stated

The compound results in increased expression of protein:
- ICAM1 (PMID 21974847)

Effects on cell and tissue processes:
- the compound analog results in increased cellular response to DNA damage stimulus (PMID 24631018)

Compound: Zinc Oxide (MeSH D015034)
